Dark face of AMPK as an essential tumor promoter
The dark face of AMPK as an essential tumor promoter. Sang-Min Jeon, et al. Cell Logist. 2012 Oct 1;2(4):197-202. PMC3607621, F1

Figure 1. The mechanisms by which AMPK regulate NADPH homeostasis during energy stress. When glucose is available, NADPH is generated by the PPP and mitochondrial metabolism. NADPH is consumed in FAS and in regeneration of GSH to detoxify ROS. Energy stress conditions, such as glucose deprivation or matrix detachment, which decrease glucose metabolism, impair NADPH production by the PPP. Under these conditions, AMP/ATP and ADP/ATP ratios are increased and the LKB1-AMPK pathway is activated. Matrix detachment also activates the CaMKK2-AMPK pathway. Oxidative stress is also known to activate AMPK through poorly understood mechanisms. Activated AMPK could inhibit cell proliferation through the inhibition of mTORC1. However, AMPK also phosphorylates and inactivates ACC1 and ACC2, which result in the inhibition of FAS and activation of FAO respectively. Inhibition of FAS reserves intracellular NADPH levels by blocking NADPH consumption during FAS. The activation of FAO increases NADPH production by increasing TCA cycle metabolites and substrates for ME1 and IDH1 that generate NADPH from malate and isocitrate respectively (for details see text). Abbreviations: PY, pyruvate; OA, oxaloacetate; α-KG, α-ketoglutarate

Automatic matches of the figure's words to Homo sapiens gene names (unchecked): CAMKK2, G6PD, ACLY, IDH1, ME1, FAS
